G1 Phase

Organism: Homo sapiens
Source: Reactome R-HSA-69236; GO: mitotic G1 phase (GO:0000080)

Early cell cycle progression in G1 is under the control of the D-type cyclins together with Cdk4 and Cdk6. An important target for these CDKs is the Retinoblastoma (Rb) protein, which when phosphorylated promotes cell cycle progression by releasing E2F transcription factors that transactivate several important genes for later cell cycle events. The formation of Cyclin D - Cdk4/6 complexes is promoted by two proteins, p21Cip1/Waf1 and p27kip1, and their activity can be inhibited by the binding of several small CDK-inhibitory proteins (CKIs): p15INK4B, p16INK4A, p18INK4C and p19INK4D.

Parent pathway: Mitotic G1 phase and G1/S transition
Contains the pathways:
- Cyclin D associated events in G1

Participating genes (sub-pathways included) (47): ABL1, CCND1, CCND2, CCND3, CCNE1, CCNE2, CCNH, CDK2, CDK4, CDK6, CDK7, CDKN1A, CDKN1B, CDKN1C, CDKN2A, CDKN2B, CDKN2C, CDKN2D, CKS1B, CUL1, E2F1, E2F2, E2F3, E2F4, E2F5, JAK2, LYN, MNAT1, PPP2CA, PPP2CB, PPP2R1A, PPP2R1B, PPP2R2A, PPP2R3B, PTK6, RB1, RBL1, RBL2, RPS27A, SKP1, SKP2, SRC, TFDP1, TFDP2, UBA52, UBB, UBC